Relations of Homo sapiens OR7E7P in Comparative Toxicogenomics Database, through Pathway Commons

OR7E7P is affected by BKM120 [PMID 36139627]; sotorasib [PMID 36139627]; trametinib [PMID 36139627].